GNAS (Homo sapiens): relations recorded in PathBank
The pairs below are inferred automatically from reactions and complexes. Any citations are for those, not for the pair itself.

GNAS catalyses a step that follows the step catalysed by ACSS2; ITPK1; NAGK; NMNAT2; NT5C; PIK3CA; PKLR [PMID 1677768, 1896471, 2001286, 2040271, 2114169, 3104109 and 27 more].
GNAS catalyses a step that precedes the step catalysed by ACSS2; NMNAT2; QPRT; RAPGEF3.